L-lysine biosynthesis via DAP pathway in Corynebacterium flavescens

Class: Amino-acid biosynthesis

Sub-pathway: (S)-tetrahydrodipicolinate from L-aspartate
Step 1 of 4: Aspartokinase, gene lysC, UniProt P41398, EC 2.7.2.4
  L-aspartate + ATP = 4-phospho-L-aspartate + ADP [RHEA:23776]
  Regulation: Low feedback inhibition by lysine and threonine. The decreased sensitivity of C.flavum, as compared to C.glutamicum, is probably due to the Asp-345-Gly sequence difference.
  Function: Catalyzes the phosphorylation of the beta-carboxyl group of aspartic acid with ATP to yield 4-phospho-L-aspartate, which is involved in the branched biosynthetic pathway leading to the biosynthesis of amino acids lysine, threonine, isoleucine and methionine.
Step 2 of 4: Aspartate-semialdehyde dehydrogenase, gene asd, UniProt P41400, EC 1.2.1.11
  L-aspartate 4-semialdehyde + phosphate + NADP(+) = 4-phospho-L-aspartate + NADPH + H(+) [RHEA:24284]
  Evidence for the pathway: by sequence model
